Enriched pathway of the target gene union of radiation-response miRNAs
Comprehensive microRNA profiling of prostate cancer cells after ionizing radiation treatment. CHUNG-MAN LEUNG, et al. Oncol Rep. 2014 Mar;31(3):1067-1078. PMC3926670, F4

The enriched pathway of the target gene union of radiation-response miRNAs. (A) The target gene union of radiation-upregulated miRNAs enriched in the prostate cancer pathway (FDR=0.001). (B) The target gene union of radiation-downregulated miRNAs enriched in the prostate cancer pathway (FDR=3.6E-9). The target genes are labeled in red.

Possible Homo sapiens genes, matched automatically to the figure's text: PTEN, NKX3-1, AR, CDK2, BAD, BCL2, NEB, MTOR
